A KEGG ortholog group

Diseases:
- Deafness, autosomal recessive (H00605)
- Oculopharyngodistal myopathy (H02513)

Functional classification:
- KEGG Orthology (KO) > Brite Hierarchies > Protein families: genetic information processing > Membrane trafficking
- Membrane trafficking > Endocytosis > Clathrin-mediated endocytosis > LDLR adaptor proteins

Name of this ortholog: PDZ domain-containing protein GIPC
KEGG ortholog K20056
Symbol: GIPC, SEMCAP

Genes in model organisms:
- Homo sapiens (human): GIPC1, GIPC3, GIPC2
- Mus musculus (house mouse): Gipc3, Gipc2, Gipc1
- Drosophila melanogaster (fruit fly): kermit
- Caenorhabditis elegans (nematode): gipc-1, gipc-2
- Rattus norvegicus (rat): Gipc2, Gipc3, Gipc1
- Danio rerio (zebrafish): gipc2, gipc1, gipc3

References:
- Wang LH et al. A PDZ protein regulates the distribution of the transmembrane semaphorin, M-SemF. J Biol Chem 274:14137-46 (1999) doi:10.1074/jbc.274.20.14137
